Curated chemical-gene interactions, Comparative Toxicogenomics Database
Organism: organism not stated

Effects on cell and tissue processes:
- the compound results in decreased proteasomal protein catabolic process (PMID 21634429)

Compound: ixazomib (MeSH C548400)
